Pathway figure: Metabolic Reprogramming in Sickle Cell Diseases: Pathophysiology and Drug Discovery Opportunities
Paper: Metabolic Reprogramming in Sickle Cell Diseases: Pathophysiology and Drug Discovery Opportunities. Dina Alramadhani, et al. Int J Mol Sci. 2022 Jul;23(13):7448. PMC9266828, F2

Caption: The pentose phosphate pathway [,,,].
